OptFlux repository model iCA1273: Pentose Phosphate Pathway
Organism: an organism that the file does not name
10 reactions and 11 genes.

- D Glucose 6 phosphate + NADP+ ⇌ 6 phospho D glucono 1 5 lactone + H+ + Nicotinamide adenine dinucleotide phosphate reduced in the cytosol. glucose 6 phosphate dehydrogenase (EC 1.1.1.363, 1.1.1.49), encoded by ECW_m2026.
- 6 phospho D glucono 1 5 lactone + H2O → 6 Phospho D gluconate + H+ in the cytosol. 6 phosphogluconolactonase (EC 3.1.1.31), encoded by ECW_m0822.
- 6 Phospho D gluconate → 2 Dehydro 3 deoxy D gluconate 6 phosphate + H2O in the cytosol. 6 phosphogluconate dehydratase (EC 4.2.1.12), encoded by ECW_m2025.
- 2 Dehydro 3 deoxy D gluconate 6 phosphate → Glyceraldehyde 3 phosphate + Pyruvate in the cytosol. 2 dehydro 3 deoxy phosphogluconate aldolase (EC 4.1.2.14, 4.1.2.55), encoded by ECW_m2024.
- Glyceraldehyde 3 phosphate + Sedoheptulose 7 phosphate ⇌ D Erythrose 4 phosphate + D Fructose 6 phosphate in the cytosol. transaldolase (EC 2.2.1.2), encoded by ECW_m2683 or ECW_m0009.
- D Erythrose 4 phosphate + D Xylulose 5 phosphate ⇌ D Fructose 6 phosphate + Glyceraldehyde 3 phosphate in the cytosol. transketolase (EC 2.2.1.1), encoded by ECW_m3194 or ECW_m2684.
- alpha D Ribose 5 phosphate + D Xylulose 5 phosphate ⇌ Glyceraldehyde 3 phosphate + Sedoheptulose 7 phosphate in the cytosol. transketolase (EC 2.2.1.1), encoded by ECW_m3194 or ECW_m2684.
- 6 Phospho D gluconate + NADP+ → CO2 + Nicotinamide adenine dinucleotide phosphate reduced + D Ribulose 5 phosphate in the cytosol. phosphogluconate dehydrogenase (EC 1.1.1.351, 1.1.1.44), encoded by ECW_m2189.
- D Ribulose 5 phosphate ⇌ D Xylulose 5 phosphate in the cytosol. ribulose 5 phosphate 3 epimerase (EC 5.1.3.1), encoded by ECW_m3641.
- alpha D Ribose 5 phosphate ⇌ D Ribulose 5 phosphate in the cytosol. ribose 5 phosphate isomerase (EC 5.3.1.6), encoded by ECW_m3169.